Tricalcium phosphate
KEGG compound C08136
Also called: Calcium phosphate tribasic; Synthos

Properties
Formula: Ca3(PO4)2
Exact mass: 309.7946
Mol weight: 310.18

Comment
Same as: D00938

Cross-references
CAS: 7758-87-4
PubChem: 10336
ChEBI: 9679
NIKKAJI: J203.596K J399.762F
